Organism: Homo sapiens

Regulation collected from pathway and interaction resources:
1. LAG3 (Lymphocyte activation gene 3 protein) inhibits [this complex] [SIGNOR; PMID 35413245]

Target: CHEBI:166824+CHEBI:53000+HLA-DMA+HLA-DQB1
Identifier: complex of CHEBI:166824_CHEBI:53000_P01920_P28067